SynGO synapse annotation of Cbln4
GO-CAM causal activity model. Organism: Mus musculus.
Rationale: Figure 4: Neo1 binds in trans to Cbln4/Nrxn1α-SS4+ complexes, forming bona fide adhesion complexes. Figure 2: Cbln4 deletion in the EC selectively blocks LTP at EC→DG synapses. (EC = entorhinal cortex, DG = dentate gyrus). Figure 5: Postsynaptic deletion of Neo1 in the DG severely impaired LTP in EC→DG synapses of both MPP (Fig. 5 E-G) and LPP connections (Fig. 5 H-J), similar to the presynaptic deletion of Cbln4 in the EC (Fig. 1). Taken together, authors concluded that Cbln4 connects presynaptic Neurexins with postsynaptic Neo1 into a transsynaptic complex (with Cbln4 in the synaptic cleft, Fig. 6).. Experimental description: Supplementary M&M: "All mouse experiments were performed in accordance with protocols approved by the Administrative Panel on Laboratory Animal Care (APLAC) at Stanford University. Cbln4 and Neo1 conditional KO (cKO) mice were previously described (PMID: 27143755, PMID: 28714144). Neo1 cKO mice have LoxP sites flanking the exon 1 of Neo1 gene. Wild type CD-1 mice were obtained from Charles River Laboratories."
Gene products: Cbln4

Annotated activities:
1. activity of Cbln4 [author statement without traceable support, cell-free assay, confocal microscopy, electrophysiology assay, knockout, over expression analysis: PMID 35544694]
   occurs in: synaptic cleft (part of glutamatergic synapse (part of cerebral cortex)) [PMID 35544694]